# Hereditary bundle branch system defect
Organism: Homo sapiens
Source: DisGeNet, disease

Members (4):
- NKX2-5, SCN1B, SCN5A, TRPM4